MNXR173776: beta-amyrin,AH2:oxygen oxidoreductase (24-hydroxylating)

Reaction: beta-amyrin + AH2 + O2 = 24-hydroxy-beta-amyrin + A + H2O
Not balanced or not checked.
Compounds:
- beta-amyrin (MNXM1077; chebi:10352), C30H50O, charge 0, SMILES CC1(C)CC[C@]2(C)CC[C@]3(C)C(=CC[C@@H]4[C@@]5(C)CC[C@H](O)C(C)(C)[C@@H]5CC[C@]43C)[C@@H]2C1
- AH2 (MNXM1102421; seedM:cpd11610)
- O2 (MNXM735438; chebi:15379), O2, charge 0, SMILES O=O
- 24-hydroxy-beta-amyrin (MNXM1371719; chebi:62459), C30H50O2, charge 0, SMILES CC1(C)CC[C@]2(C)CC[C@]3(C)C(=CC[C@@H]4[C@@]5(C)CC[C@H](O)[C@](C)(CO)[C@@H]5CC[C@]43C)[C@@H]2C1
- A (MNXM35; chebi:13193), H4*, charge 0, SMILES [H][*]([H])([H])[H]
- H2O (WATER; mnx:WATER), H2O, charge 0, SMILES [H]O[H]
EC numbers: 1.14.99.43 (Transferred entry: 1.14.14.134)

The same reaction in each source database:
- ModelSEED rxn16446 (beta-amyrin,AH2:oxygen oxidoreductase (24-hydroxylating); R09604): O2 + beta-Amyrin + AH2 = H2O + A + 24-Hydroxy-beta-amyrin
